Pathway figure: A model depicting the role of TFG mediates progression of CCA through the EGF/EGFR axis
Paper: Terminal fucose mediates progression of human cholangiocarcinoma through EGF/EGFR activation and the Akt/Erk signaling pathway. Somsiri Indramanee, et al. Sci Rep. 2019;9:17266. PMC6872661, F7
Candidate Homo sapiens genes, from OCR of the figure and alias matching: AKT3, AKT1, AKT2, EGF, MAPK1, MAPK3, TFG

Caption: A model depicting the role of TFG mediates progression of CCA through the EGF/EGFR axis. TFG favors EGF-EGFR activation which stimulates its downstream signals by increasing the phosphorylation of Akt and Erk, and consequently enhances epithelial-mesenchymal transition by decreasing the epithelial marker (claudin-1) and increasing the mesenchymal marker (vimentin). The signal cascade promotes migration and invasion abilities of CCA cells.
